Reaction: TRPIITTA (MNXM169343) + 4-nitroaniline (MNXM2087) = TRPIITTA-p-nitroanilide (MNXM169344) + H2O (WATER)
Not balanced or not checked.
Compounds:
- TRPIITTA (MNXM169343; sabiorkM:26839)
- 4-nitroaniline (MNXM2087; chebi:17064), C6H6N2O2, charge 0, SMILES NC1=CC=C([N+](=O)[O-])C=C1
- TRPIITTA-p-nitroanilide (MNXM169344; sabiorkM:26840)
- H2O (WATER; mnx:WATER), H2O, charge 0, SMILES [H]O[H]

The same reaction in each source database:
- SABIO-RK: H2O + TRPIITTA-p-nitroanilide = 4-Nitroaniline + TRPIITTA

Names: picornain 2A
EC numbers: 3.4.22.29 (picornain 2A)
Source identifiers: SABIO-RK 11684
MetaNetX MNXR130708
